Organisms with evidence: Homo sapiens
Source: MetaCyc
The source copy stores no step order; order and directions below are inferred from shared metabolites.

Reaction steps:
1. chondroitin-[core protein] + 3'-phosphoadenylyl-sulfate => a [chondroitin-sulfate] containing 4-O-sulfo-N-acetylgalactosamine + adenosine 3',5'-bisphosphate + H+ (EC 2.8.2.5)
   enzyme: [chondroitin]-N-acetylgalactosamine 4-O-sulfotransferase [Homo sapiens], encoded by CHST13 (Q8NET6), CHST12 (UNQ500/PRO1017); located in Golgi membrane
   enzyme: [chondroitin]-N-acetylgalactosamine 4-O-sulfotransferase [Homo sapiens], encoded by CHST11 (Q9NPF2)
2. a [chondroitin-sulfate] containing 4-O-sulfo-N-acetylgalactosamine + 3'-phosphoadenylyl-sulfate => a [chondroitin-sulfate] containing 4,6-di-O-sulfo-N-acetyl-D-galactosamine + adenosine 3',5'-bisphosphate + H+ (EC 2.8.2.33)
   enzyme: [chondroitin]-N-acetylgalactosamine 4-sulfate 6-O-sulfotransferase [Homo sapiens], encoded by CHST15 (Q7LFX5)
3. 3'-phosphoadenylyl-sulfate + chondroitin-[core protein] => adenosine 3',5'-bisphosphate + a [chondroitin-sulfate] containing 6-O-sulfo-N-acetylgalactosamine + H+ (EC 2.8.2.17)
   enzyme: [chondroitin]-N-acetylgalactosamine 6-O-sulfotransferase [Homo sapiens], encoded by CHST7 (Q9NS84)
   enzyme: [chondroitin]-N-acetylgalactosamine 6-O-sulfotransferase [Homo sapiens], encoded by CHST3 (Q7LGC8); located in Golgi membrane
   enzyme: chondroitin 6-sulfotransferase [Homo sapiens], encoded by CHST1 (O43916); located in membrane
4. chondroitin-[core protein] + 3'-phosphoadenylyl-sulfate => a [chondroitin-sulfate] containing 2-O-sulfo-β-D-glucuronate + adenosine 3',5'-bisphosphate + H+ (EC 2.8.2.-)
   enzyme: [chondroitin sulfate]-D-glucuronyl 2-Osulfotransferase [Homo sapiens], encoded by UST (Q9Y2C2)

Genes (8): CHST13, CHST11, CHST12, CHST15, CHST7, CHST3, CHST1, UST

Pathway name: chondroitin sulfate biosynthesis

Identifier: PWY-6567
Pathway class: Glycosaminoglycan Biosynthesis
Part of: superpathway of chondroitin sulfate biosynthesis
Expected taxonomic range: Metazoa
References: PMID 10956661, 9714738, 10781601, 12080076, 10781596, 10187838, 11572857, 12512856, 12213784, 9883891, 10722746

Summary:
General Background

Chondroitin sulfate is a sulfated glycosaminoglycan composed of alternating units of sulfated N-acetyl-β-D-galactosamine and β-D-glucuronate residues. The N-acetyl-β-D-galactosamine residues are substituted to varying degrees with sulfate linked to 4- and/or 6-hydroxyl positions, forming N-acetyl-β-D-galactosamine 4-sulfate, N-acetyl-D-galactosamine 6-O-sulfate or N-acetyl-D-galactosamine 4,6-bissulfate, and to a lesser extent the uronic acid residues may be substituted with sulfate at the 2-hydroxyl position forming 2-O-sulfo-β-D-glucuronate. The uronic acid residues may also be substituted with sulfate at the 3-hydroxyl positions, although this substitution is quite rare.

The following names have been used to define different sulfation states:

Chondroitin sulfate A contains β-D-glucuronate and N-acetyl-β-D-galactosamine 4-sulfate

Chondroitin sulfate C contains β-D-glucuronate and N-acetyl-D-galactosamine 6-O-sulfate

Chondroitin sulfate D contains 2-O-sulfo-β-D-glucuronate and N-acetyl-D-galactosamine 6-O-sulfate

Chondroitin sulfate E contains β-D-glucuronate and N-acetyl-D-galactosamine 4,6-bissulfate

The term "chondroitin sulfate B" has been used in the past to refer to dermatan sulfate, but is not used any more.

The chondroitin chains vary in size up to a hundred or more disaccharide repeating units. They are usually found attached to assorted core proteins as part of a proteoglycan complex. Chondroitin sulfate is a major component of connective tissue matrix (such as skin and cartilage), but is also found on cell surface and basement membranes and in intracellular granules of certain cells. Functions in matrix locations are mainly structural, while functions in membranes are mainly as receptors.

Chondroitin sulfate chains are synthesized in situ on the protein chain. They are attached to the core protein via a specific tetrasaccharide known as the "glycoaminoglycan-protein linkage region", which is formed by sequential stepwise additions of the sugar residues to specific core proteins. The synthesis of the linkage region is described in glycoaminoglycan-protein linkage region biosynthesis, and the polymerization of the chondroitin chain is described in chondroitin biosynthesis.

About This Pathway

This pathway describes the later modifications of the chondroitin chain. These modifications include the sulfation of the β-D-glucuronate and N-acetyl-β-D-galactosamine residues at different positions by a number of sulfotransferases with strict specificities.

The sulfation of N-acetyl-β-D-galactosamine at the 4-hydroxyl position is catalyzed by three enzymes encoded by the CHST11, CHST12 and CHST13 genes [PMID 10722746, 10781601, 12080076]. The sulfation of N-acetyl-β-D-galactosamine at the 6-hydroxyl position is catalyzed by enzymes encoded by the CHST3 and CHST7 genes [PMID 9883891, 9714738, 10781596, 10956661]. Another enzyme, encoded by CHST15, catalyzes the sulfation at the C6 position of residues already sulfated at the C4 position [PMID 11572857].

The C2 position of β-D-glucuronate residues is also often sulfated in a reaction catalyzed by uronyl 2-sulfotransferase, encoded by the UST gene [PMID 10187838].
